We have also ruled out the possibility of electrophilic palladation mechanism
Palladium-Catalyzed Direct Functionalization of Imidazolinone. Jianming Lu, et al. J Am Chem Soc. ;129(25):7768-7769. PMC2613486, SF5

We have also ruled out the possibility of electrophilic palladation mechanism. A secondary, instead of the observed primary KIE () with 1 is expected for the electrophilic pathway. The regioselectivity of 8 () is also opposite to that of the electrophilic reactions. Only the C-H insertion mechanism () is consistent with all the experimental data. Our DFT calculations (B3LYP/LACVP**++) support the acetate ligand-assisted C-H insertion pathway.
